Trehalose + Protein N(pi)-phospho-L-histidine <=> Trehalose 6-phosphate + Protein histidine
KEGG reaction R06229

[Equation]
Trehalose + Protein N(pi)-phospho-L-histidine <=> Trehalose 6-phosphate + Protein histidine

[Compounds]
Protein histidine (C00615, C7H8N4O2R2)
Protein N(pi)-phospho-L-histidine (C04261, C7H9N4O5PR2)

[Enzymes]
protein-Npi-phosphohistidine---trehalose phosphotransferase (EC 2.7.1.201)

[Comment]
Same as: R02780
